Reaction: H2O + Methotrexate <-> L-Glutamate + 4-Amino-N10-methylpteroic acid (SABIO-RK)
MetaNetX Reaction: MNXR131606

Leishmania major: glutamate carboxypeptidase (EC 3.4.17.11). Source: Wild-type and drug-resistant Leishmania major hydrolyze methotrexate to N-10-methyl-4-deoxy-4-aminopteroate without accumulation of methotrexate polyglutamates (PMID 2476435).
  Methotrexate + H2O => 4-Amino-N10-methylpteroic acid + L-Glutamate; tissue promastigote
  Methotrexate + H2O => L-Glutamate + 4-Amino-N10-methylpteroic acid; tissue promastigote
  H2O + Methotrexate => 4-Amino-N10-methylpteroic acid + L-Glutamate; tissue promastigote
Pseudomonas sp.: glutamate carboxypeptidase (EC 3.4.17.11), cpg2 (P06621). Source: Purification and properties of carboxypeptidase G2 from Pseudomonas sp. strain RS-16. Use of a novel triazine dye affinity method (PMID 3838935).
  H2O + Methotrexate => 4-Amino-N10-methylpteroic acid + L-Glutamate; cofactor Zn2+; rate law Michaelis-Menten; pH 7.3, 37 °C; Km(Methotrexate) 8e-06 M, concentration(Methotrexate) 0 to 6e-05 M, concentration(unknown compound) 1.667e-06 to 1.667e-05 katal l^-1, concentration(Zn2+) 0.00026 M
  H2O + Methotrexate => L-Glutamate + 4-Amino-N10-methylpteroic acid; cofactor Zn2+; rate law Activation; pH 7.3, 37 °C; Activation constant(Zn2+) 9e-07 M, concentration(Zn2+) 0 to 0.00026 M, concentration(Methotrexate) 6e-05 M, concentration(unknown compound) 1.667e-06 to 1.667e-05 katal l^-1